Relations of Homo sapiens TRIM25 in Comparative Toxicogenomics Database, through Pathway Commons
Gene-to-gene relations here were derived automatically, often by joining two papers through a shared chemical. They need not mean that one gene acts on the other.

TRIM25 has its expression controlled by NOG [PMID 27188386].
TRIM25 has its state changed by AQP7 [PMID 11972053, 32406909]; AQP9 [PMID 11972053, 19341753, 32406909]; AS3MT [PMID 28537708, 32406909]; CTSL [PMID 23968587, 32406909]; GSTO1 [PMID 16930657, 32406909]; OGA; PNP [PMID 12928150, 19248796, 32406909]; SLCO1B1 [PMID 16479312, 32406909].
TRIM25 is affected by 17beta-estradiol [PMID 19148513, 23019147]; 2,2',4,4'-Tetrabromodiphenyl ether [PMID 31675489]; 2,4,6-tribromophenol [PMID 31675489]; 2,4-dibromophenyl 2,4,6-tribromophenyl ether [PMID 31675489]; Arsenic Trioxide [PMID 25419056]; Bisphenol B [PMID 34186270]; Copper [PMID 30911355]; FR900359 [PMID 37730182]; Lactic Acid [PMID 30851411]; S-(1,2-dichlorovinyl)-L-cysteine [PMID 35811015]; acrolein [PMID 32699268]; acrylamide [PMID 32763439]; afimoxifene [PMID 19148513]; all-trans-retinoic acid [PMID 15498508, 16604517]; alpha-pinene [PMID 32699268]; aristolochic acid A [PMID 33212167]; arsenite(3-) [PMID 32406909]; avobenzone [PMID 31016361]; benzo[a]pyrene [PMID 30157460]; bisphenol A [PMID 31601247, 31675489]; cadmium dichloride [PMID 18261755]; caffeine [PMID 35688186]; chelator [PMID 30911355]; cobalt dichloride [PMID 19320972]; coumarin [PMID 35688186].
TRIM25 is affected by cyclosporin A [PMID 19770486, 25562108, 27989131]; disodium selenite [PMID 24383545]; dorsomorphin [PMID 27188386]; doxorubicin [PMID 29803840]; entinostat [PMID 26272509, 27188386]; enzyme inhibitor [PMID 23301498]; genistein [PMID 23019147]; ivermectin [PMID 32959892]; leflunomide [PMID 28988120]; lipopolysaccharide [PMID 30501627, 35811015]; ozone [PMID 32699268, 35430440]; paracetamol [PMID 21420995, 29067470]; perfluorononanoic acid [PMID 32588087]; phenobarbital [PMID 19159669]; raloxifene hydrochloride [PMID 19148513]; ribonucleotide; sodium arsenite [PMID 30528433]; tamibarotene [PMID 15498508]; temozolomide [PMID 31758290]; trichostatin A [PMID 24935251, 26272509, 27188386]; valproic acid [PMID 23179753, 24383497, 24896083, 24935251, 25979313, 26272509 and 1 more]; volatile organic compound [PMID 32699268].
TRIM25 is in a complex with G3BP1.